EC 1.21.3.2: columbamine oxidase (BRENDA)
Reaction: 2 columbamine + O2 = 2 berberine + 2 H2O
Class: Oxidoreductases > Catalysing the reaction X-H + Y-H = X-Y > With oxygen as acceptor
Synonyms: berberine synthase, EC 1.1.3.26, synthase, berberine
KEGG pathways: Biosynthesis of secondary metabolites; Isoquinoline alkaloid biosynthesis

Rueffer, M.; Zenk, M.H. Berberine synthase, the methylenedioxy group forming enzyme in berberine synthesis (1985), Tetrahedron Lett., 26, 201-202.
Organisms: Berberis stolonifera
Natural substrates and products: columbamine + O2 => ? (berberine biosynthesis)
Substrates and products: columbamine + O2 => berberine + H2O
Metals and ions: Fe2+ (an iron protein, oxidation of the O-methoxyphenol structure forms the methylenedioxy group of berberine, Fe2+ restores activity after dialysis against o-phenanthroline)
Inhibitors (-): 1,10-phenanthroline; cyanide; p-phenanthroline
KM: 0.002 mM for Columbamine
pH optimum: 8.9
Temperature optimum: 70 °C